NUP133: innate immunity interactions
Curated in InnateDB. Organism: Homo sapiens.

- EED interacts with NUP133 (physical association). anti bait coimmunoprecipitation, epithelial cell, prostate gland, PMID 24457600; affinity chromatography technology, PMID 24457600
- EGR1 interacts with NUP133 (physical association; NUP133 dna). chromatin immunoprecipitation assay, monocyte, peripheral blood, PMID 19374776